(CHRNA3)3:(CHRNB4)2 nAChR activated by nicotine. (Human)
GO-CAM causal activity model. Organism: Homo sapiens.
Gene products: CHRNA3, CHRNB4

Activities:
1. acetylcholine-gated monoatomic cation-selective channel activity, enabled by acetylcholine-gated channel complex (made of CHRNA3, CHRNB4) [PMID 31488329]
   cation (located in extracellular region) => cation (located in cytoplasm) [PMID 31488329]
   occurs in: synapse [PMID 21659607]
   part of: acetylcholine receptor signaling pathway [PMID 21659607]
   small-molecule activator (+): nicotine